Pathway figure: Summary of early responses in nitrate signaling and assimilation
Paper: Nitrate Signaling, Functions, and Regulation of Root System Architecture: Insights from Arabidopsis thaliana. Muhammad Asim, et al. Genes (Basel). 2020 Jun;11(6):633. PMC7348705, F1
Possible Homo sapiens genes, matched automatically to the figure's text: CHIT1, PDIA3, ABI2, PLCB3, PLCB4, PLCG1, PLCB1, PLCE1, PLCD4, PLCD3, PLCB2, PLCD1, PLCG2, PLCZ1, CCT6A, NRG2, NOC2L, CDKN2A, LOXL1

Caption: Summary of early responses in nitrate signaling and assimilation. NO3−signaling pathway switches its affinity via phosphorylation (modified from Undurraga []). Nitrate-responsive genes are depicted in light green, transcription factors in purple, and microRNAs in grey. For clarity purposes, the cell nucleus is shown. Phosphatidylinositol-specific (PI-PLC) and Ca2+-dependent pathways. At Low NO3− condition, protein kinases CBL1/9–CIPK23 complex phosphorylates NRT1.1 and changes it into a high-affinity transporter, which activates PLC and results in calcium influx (Ca2+ acts as a second messenger). This cascade mediates changes in the expression of transcription factors (TGA1/4 *) and genes involved in nitrate transport (NRT2.1, NRT2.2, and NRT3.1) and nitrate assimilation (NIA1 and NiR). Nonphosphorylated form of NRT1.1-induced signaling. Nitrate-induced Ca2+-ANR1 signaling that promotes lateral root (LR) initiation is assumed to be a nonphosphorylated form of NRT1.1 signaling after the supply of nitrate in limited-nitrate conditions. (C) PI-PLC and Ca2+-independent pathways. Conversely, AFB3 is regulated by nitrate in a phospholipase C (PLC)- and calcium-independent manner. ABF3 modulates the expression of NAC4 and OBP4 with subsequent effects on root remodeling. Finally, nitrate assimilation produces organic N, which induces miR393 and represses miR167 (grey) and regulates the abundance of AFB3 and ARF8, respectively. * TGA1 and TGA4 are redundant regulatory factors that mediate nitrate responses in Arabidopsis roots. However, the interaction between TGA4 and the PLC–calcium pathway has not been experimentally validated.
